# Fructose and mannose metabolism

Organism: Saccharomyces cerevisiae S288C
Source: YMDB

## Reactions of these enzymes among the pathway's metabolites
1. D-Mannose + Adenosine triphosphate => hydron + ADP + Mannose 6-phosphate; enzyme: Hexokinase-2 (HXK2), Putative hexokinase YLR446W (NGK1), Hexokinase-1 (HXK1)
2. Adenosine triphosphate + D-Mannose => D-mannose 6-phosphate + hydron + ADP; enzyme: Hexokinase-2 (HXK2), Hexokinase-1 (HXK1)
3. Dihydroxyacetone phosphate <=> D-Glyceraldehyde 3-phosphate; enzyme: Triosephosphate isomerase (TPI1)

## Proteins
Fructose-2,6-bisphosphatase (FBP26, YJL155C, P32604); 6-phosphofructo-2-kinase 2 (PFK27, YOL136C, Q12471); Putative 6-phosphofructo-2-kinase/fructose-2,6-biphosphatase YLR345W (YLR345W, Q06137); 6-phosphofructo-2-kinase 1 (PFK26, YIL107C, P40433); Hexokinase-2 (HXK2, YGL253W, P04807); Putative hexokinase YLR446W (NGK1, YLR446W, Q06204); Hexokinase-1 (HXK1, YFR053C, P04806); Mannose-6-phosphate isomerase (PMI40, YER003C, P29952); 6-phosphofructokinase subunit alpha (PFK1, YGR240C, P16861); 6-phosphofructokinase subunit beta (PFK2, YMR205C, P16862); Fructose-1,6-bisphosphatase (FBP1, YLR377C, P09201); Sorbitol dehydrogenase 1 (SOR1, YJR159W, P35497); Sorbitol dehydrogenase 2 (SOR2, YDL246C, Q07786); Fructose-bisphosphate aldolase (FBA1, YKL060C, P14540); NADPH-dependent aldose reductase GRE3 (GRE3, YHR104W, P38715); Triosephosphate isomerase (TPI1, YDR050C, P00942); Mannose-1-phosphate guanyltransferase (MPG1, YDL055C, P41940); Phosphomannomutase (SEC53, YFL045C, P07283)

## Metabolites
D-Fructose 2,6-bisphosphate; D-Lactaldehyde; D-Glyceraldehyde 3-phosphate; Lactaldehyde; Guanosine diphosphate mannose; L-Sorbose; Mannose 6-phosphate; Alpha-D-Glucose; Dihydroxyacetone phosphate; D-glyceraldehyde; D-glucitol; D-Fructose; D-mannitol; alpha-D-mannose 1-phosphate; D-fructofuranose 2-phosphate; D-Mannose; D-mannose 6-phosphate